Curated model of A. baumannii ATCC 19606 (BioModels MODEL2406250008): Fatty acid metabolism (hexadecenoic acid; c16:1)
Organism: Acinetobacter baumannii ATCC 19606 = CIP 70.34 = JCM 6841
1 reaction and 24 genes.

1. oxidation of hexadecenoic acid (R188), EC 6.2.1.3, 1.3.99.-, 1.3.99.3, 1.3.99.13, 4.2.1.17, 1.1.1.35, 2.3.1.16, 2.3.1.9, 1.3.99.7
   (9Z)-Hexadecenoic acid + 8 CoA + 7 FAD + 7 NAD+ + ATP -> 8 Acetyl-CoA + 7 FADH2 + 7 NADH + AMP + Diphosphate  (cytoplasm)
   Genes: PROKKA_00477 and (PROKKA_03590 or PROKKA_02492 or PROKKA_00821) and PROKKA_02218 and (PROKKA_03336 or PROKKA_00914) and (PROKKA_02348 or PROKKA_01590 or PROKKA_03335) and (PROKKA_00996 or PROKKA_00568 or PROKKA_03338 or PROKKA_03672 or PROKKA_03728 or PROKKA_03089 or PROKKA_01638 or PROKKA_02023 or PROKKA_03742 or PROKKA_03721 or PROKKA_03671 or PROKKA_00204 or PROKKA_00821 or PROKKA_00997) and PROKKA_00822